Indolinone A
organism not stated, Comparative Toxicogenomics Database, MeSH C503753

Indolinone A results in decreased activity of protein:
- CDK5 (PMID 18491313)

Effects on cell and tissue processes:
- [Y 27632 co-treated with Indolinone A] results in increased negative regulation of neuron apoptotic process, in Retinal Ganglion Cells (PMID 19782753)
